Pathway: gluconeogenesis
Organism: Prochlorococcus marinus (strain SARG / CCMP1375 / SS120)

Class: Carbohydrate biosynthesis

Member: Glucose-6-phosphate isomerase, gene pgi (Pro_0946), UniProt Q7VBZ6, EC 5.3.1.9
  alpha-D-glucose 6-phosphate = beta-D-fructose 6-phosphate [RHEA:11816]
  Location: Cytoplasm
  Evidence for the pathway: by sequence model
Member: Triosephosphate isomerase, gene tpiA (Pro_0901), UniProt Q7VC41, EC 5.3.1.1
  D-glyceraldehyde 3-phosphate = dihydroxyacetone phosphate [RHEA:18585]
  Location: Cytoplasm
  Evidence for the pathway: by sequence model
